Fosb: innate immunity interactions
Curated in InnateDB. Organism: Mus musculus.

- Rela interacts with Fosb (physical association; Fosb dna). chromatin immunoprecipitation assay, macrophage, bone marrow, PMID 23932714
- TRIP6 physically interacts with Fosb (physical interaction). pull down, PMID 18535250